FES
Type: protein
Organism: Homo sapiens
Identifier: P07332
Protein name: Tyrosine-protein kinase Fes/Fps

Targets:
- FES up-regulates FES by phosphorylation at Tyr713, Tyr811. PMID 8663427
- FES up-regulates the activity of FES by phosphorylation at Tyr139. PMID 18775312
- FES up-regulates the activity of PECAM1 by phosphorylation at Tyr690, Tyr713. PMID 12972546
- FES up-regulates the activity of STAT3 by phosphorylation at Tyr705. PMID 15003822
- FES down-regulates the activity of BCR by phosphorylation at Tyr177, Tyr246. PMID 8955135
- FES down-regulates BCR by phosphorylation at Tyr279, Tyr246, Tyr283. PMID 8955135